One subsystem of Published model iSS724, a genome-scale metabolic model of an organism that the file does not name: 4 reactions.
The model file names no subsystems; reactions are grouped by the subsystem or pathway that their identifiers have in BiGG, VMH, KEGG or MetaCyc, so a group may be only a fragment of its pathway.

1. Ceramide glucosyltransferase
   UDP-xylose → 1,4-beta-xylan + UDP  (cytoplasm)

2. Sphingomyelin synthase (homo sapiens)
   DSAM + SPRMD → 5MTA + SPRM  (cytoplasm)

3. Glucosylceramidase
   GCER → CER3 + GLC  (cytoplasm)

4. N-acylsphingosine amidohydrolase
   CER3 → FA + SPN  (cytoplasm)

Subsystem: Sphingolipid metabolism